Type: protein
Organism: Homo sapiens

Curated causal relations that act on it:
1. STMN1 (Stathmin) down-regulates [this protein] by binding.
  Evidence (PMID 23624152; Homo sapiens): Stathmin depresses [this protein] tubulin tyrosination activityin vitro.

Regulated entity: TTL
Identifier: Q8NG68
Protein name: Tubulin--tyrosine ligase